ANASTELLIN, THE ANGIOSTATIC FIBRONECTIN PEPTIDE, IS A SELECTIVE INHIBITOR OF LYSOPHOSPHOLIPID SIGNALING
ANASTELLIN, THE ANGIOSTATIC FIBRONECTIN PEPTIDE, IS A SELECTIVE INHIBITOR OF LYSOPHOSPHOLIPID SIGNALING. Anthony Ambesi, et al. Mol Cancer Res. ;7(2):255-265. PMC2658630, F7

LPA and S1P activate specific G-protein-coupled receptors (LPA1–4 and S1P1–5, respectively) and initiate Ras/ERK, PI3K/Akt, and Rho/ROCK signaling pathways in microvessel endothelial cells. Results presented here have demonstrated that both Ras/ERK and PI3K/Akt signaling is mediated by a Gi-dependent pathway while Rho signaling occurs through an alternate G-protein, possibly G12/13 or Gq as has been shown in previous studies (–). In addition, Gi-dependent activation of Ras/ERK and PI3K/Akt occur through independent pathways and are unaffected by inhibition of Rho signaling. These results are further supported by the finding that anastellin suppresses Ras activation by LPA and prevents ERK activation without affecting PI3K/Akt or Rho/ROCK signaling. The dashed line linking S1P receptors to G12/13 indicates that a weak induction by S1P was observed in MVECs.
